Pathway figure: Cellular interactions in normal and diseased vasculature
Paper: Fibroblast Growth Factor Signaling in the Vasculature. Xuehui Yang, et al. Curr Atheroscler Rep. ;17(6):509-509. PMC4593313, F1
Automatic matches of the figure's words to Homo sapiens gene names (unchecked): FGF2, FGF4, FGFR2, FGF8, VCAM1, ICAM1, PDGFB, CDH5, FGFR1, RUNX2, FGF23

Caption: Cellular interactions in normal and diseased vasculature. In the normal homeostatic vessel (left), basal signaling of FGFs via FGFR1 and FGFR3 promote junctional integrity in endothelial cells (blue) via stabilization of VE-cadherin and catenins, which mediate stability of adherens junctions. These signals promote vascular integrity and homeostasis. Several layers of quiescent, contractile vascular smooth muscle cells (green) surround the endothelium. During vascular pathology (right), disruption of the FGF pathway by either increased or decreased signaling results in dysfunction of vascular cells. Top Endothelial cells with overactive FGF signaling have altered cell surface receptors and cytokine production. As a result, these paracrine signals recruit inflammatory cells stimulate and underlying smooth muscle cells. Bottom Vascular smooth muscle cells respond to FGF by proliferation and migration, potentially contributing to neointimal lesion formation. In addition, under conditions such as high phosphate, FGFs contribute to osteogenic differentiation of vascular cells. These cellular and molecular changes promote a vascular environment leading to atherosclerosis, vascular stenosis, or vascular calcification
